pyruvate fermentation to acetate II

Organisms with evidence: Synechococcus elongatus PCC 7942 = FACHB-805, Ascaris suum, Mycoplasmoides pneumoniae M129, Homo sapiens, Escherichia coli str. K-12 substr. MG1655, Fructilactobacillus sanfranciscensis, Clostridium acetobutylicum, Paracoccus denitrificans, Roseovarius nubinhibens ISM, Chlamydomonas reinhardtii, Thermotoga maritima, Salmonella enterica subsp. enterica serovar Typhimurium str. LT2, Clostridium kluyveri, Methanosarcina thermophila, Acetoanaerobium sticklandii, Clostridium acetobutylicum ATCC 824
Source: MetaCyc

Identifier: PWY-5482
Synonyms: pyruvic acid fermentation to acetic acid II
Pathway class: Pyruvate Fermentation to Acetate
Part of: pyruvate fermentation to acetate and (S)-lactate I
Expected taxonomic range: Bacteria
Key reactions: phosphate acetyltransferase

Steps:
1. pyruvate + coenzyme A + NAD+ => acetyl-CoA + CO2 + NADH (EC 1.2.1.104; PYRUVDEH-RXN)
   enzyme: pyruvate dehydrogenase [Synechococcus elongatus], encoded by pdhB (Q31RZ4) + pdhA (Q31LU5) + pdhC (Q31PC1) + pdhD (Q31NZ1)
   enzyme: pyruvate dehydrogenase, gene not recorded (protein pyruvate dehydrogenase component E1β subunit + pyruvate dehydrogenase component E1α subunit + pyruvate dehydrogenase dihydrolipoamide acetyltransferase component + pyruvate dehydrogenase dihydrolipoamide dehydrogenase component + pyruvate dehydrogenase dihydrolipoamide dehydrogenase binding protein)
   enzyme: pyruvate dehydrogenase [Ascaris suum], encoded by DLD (Q9XLX6) + AF123459 (Q9XYS5) + DLAT (F1KT84) + PDHA1 (P26267) + PDHB (P26269)
   enzyme: pyruvate dehydrogenase [Mycoplasma pneumoniae], encoded by pdhB (MPN_392) + pdhA (MPN_393) + pdhC (MPN_391) + pdhD (MPN_390)
   enzyme: pyruvate dehydrogenase [Homo sapiens], encoded by PDHA1 (P08559) + PDHB (P11177) + DLAT (P10515) + PDHX (O00330) + DLD (P09622); located in mitochondrion
   enzyme: pyruvate dehydrogenase, gene not recorded (protein pyruvate dehydrogenase + dihydrolipoyl transacetylase + dihydrolipoyl dehydrogenase); cofactors: Mg2+; activated by palmitate; inhibited by oleate, NADH, acetyl-CoA
   enzyme: pyruvate dehydrogenase [Escherichia coli], encoded by lpd (b0116) + aceE (b0114); cofactors: thiamine diphosphate, FAD, Mg2+; located in inner membrane (sensu Gram-negative Bacteria), cytosol
   enzyme: pyruvate dehydrogenase [Escherichia coli], encoded by aceF
2. phosphate + acetyl-CoA <=> acetyl phosphate + coenzyme A (EC 2.3.1.8; PHOSACETYLTRANS-RXN)
   enzyme: phosphotransacetylase [Lactobacillus sanfranciscensis], encoded by pta (Q9F1X6)
   enzyme: phosphotransacetylase [Clostridium acetobutylicum], encoded by pta (CA_C1742); activated by K+, ammonium; inhibited by Na+
   enzyme: phosphate acetyltransferase [Escherichia coli], encoded by pta (b2297); activated by phosphoenolpyruvate, pyruvate; inhibited by NADH (noncompetitive), pyruvate, NADPH (noncompetitive), phosphoenolpyruvate, ATP (noncompetitive), ADP (noncompetitive); located in cytosol
   enzyme: phosphotransacetylase, gene not recorded; cofactors: K+; inhibited by phosphate, Na+, sulfate, arsenate
   enzyme: phosphate acetyltransferase [Mycoplasma pneumoniae], encoded by pta (MPN_428); located in cytosol
   enzyme: phosphotransacetylase, gene not recorded
   enzyme: phosphate acetyltransferase [Paracoccus denitrificans], encoded by pta (P39197)
   enzyme: phosphate acetyltransferase, gene not recorded
   enzyme: phosphate acetyltransferase [Roseovarius nubinhibens], encoded by pta (A3SR26)
   enzyme: phosphate acetyltransferase [Escherichia coli], encoded by eutD (b2458); activated by pyruvate; located in cytosol
   enzyme: phosphate acetyltransferase [Chlamydomonas reinhardtii], encoded by PAT2 (A8IZZ9); located in chloroplast
   enzyme: phosphate acetyltransferase [Thermotoga maritima], encoded by pta (TM_1130); activated by Mg2+, ammonium chloride; inhibited by ammonium sulfate; located in cytosol
   enzyme: phosphate acetyltransferase [Salmonella enterica], encoded by pduL (STM2047)
   enzyme: phosphate acetyltransferase [Clostridium kluyveri], encoded by pta (A5N801)
   enzyme: phosphate acetyltransferase [Methanosarcina thermophila], encoded by pta; located in plasma membrane
3. ADP + acetyl phosphate <=> ATP + acetate (EC 2.7.2.15, 2.7.2.1; ACETATEKIN-RXN)
   enzyme: acetate kinase [Salmonella enterica], encoded by eutP (STM2469), eutQ (STM2468)
   enzyme: acetate kinase, gene not recorded
   enzyme: acetate kinase [[Clostridium] sticklandii], encoded by ackA (E3PRH0)
   enzyme: acetate kinase [Escherichia coli], encoded by purT (b1849); located in cytosol
   enzyme: acetate kinase [Thermotoga maritima], encoded by ackA (TM_0274); cofactors: Mn2+; located in cytosol
   enzyme: acetate kinase [Clostridium acetobutylicum], encoded by ackA (CA_C1743); cofactors: Mn2+; inhibited by p-hydroxymercuribenzoate, Hg2+
   enzyme: acetate kinase, gene not recorded (protein Ack); cofactors: Mg2+; inhibited by phenylglyoxal, diethylpyrocarbonate
   enzyme: acetate kinase, gene not recorded; activated by Mg2+ (allosteric)
   enzyme: acetate kinase [Escherichia coli], encoded by ackA (b2296); cofactors: Mg2+; inhibited by p-chloromercuribenzoate; located in cytosol
   enzyme: acetate kinase [Chlamydomonas reinhardtii], encoded by ACK1 (A8J000); located in chloroplast
   enzyme: acetate kinase [Clostridium kluyveri], encoded by ackA (CKL_1391)
   enzyme: acetate kinase [Mycoplasma pneumoniae], encoded by ackA (MPN_533); located in cytosol
   enzyme: acetate kinase [Methanosarcina thermophila], encoded by ack

Genes (23): pdhB, pdhA, pdhC, pdhD, DLD, AF123459, DLAT, PDHA1, PDHB, PDHX, lpd, aceE, aceF, pta, eutD, PAT2, pduL, eutP, ackA, purT, ACK1, eutQ, ack
